geranylgeranyl-Chlorophyllide b (cpd30329) in ModelSEED biochemistry

Formed in:
- Geranylgeranyl diphosphate + Chlorophyllide b <=> PPi + H+ + geranylgeranyl-Chlorophyllide b (rxn35382)
Consumed in:
- 3 NADPH + 3 H+ + geranylgeranyl-Chlorophyllide b <=> 3 NADP + Chlorophyll b (rxn35395)